EC 1.1.99.30: 2-oxo-acid reductase (BRENDA)
Reaction: a (2R)-hydroxy-carboxylate + acceptor = a 2-oxo-carboxylate + reduced acceptor
Class: Oxidoreductases > Acting on the CH-OH group of donors > With unknown physiological acceptors
Synonyms: (2R)-hydroxycarboxlate viologen oxidoreductase, (2R)-hydroxycarboxlate-viologen-oxidoreductase, (2R)-hydroxycarboxylate-viologen-oxidoreductase, 2-oxoacid reductase, D-2-hydroxy acid dehydrogenase, dehydrogenase, D-2-hydroxy acid, HVOR, hydroxy carboxylate viologen oxidoreductase, hydroxycarboxlate-oxidoreductase, hydroxycarboxlate-viologen-oxidoreductase

Trautwein, T.; Krauss, F.; Lottspeich, F.; Simon, H. The (2R)-hydroxycarboxylate-viologen-oxidoreductase from Proteus vulgaris is a molybdenum-containing iron-sulphur protein (1994), Eur. J. Biochem., 222, 1025-1032.
Organisms: Proteus vulgaris
Substrates and products: a (2R)-hydroxy-carboxylate + acceptor -> a 2-oxo-carboxylate + reduced acceptor; D-gluconate + oxidized 1,1'-carbamoyl methyl viologen <=> ? + reduced 1,1'-carbamoyl methyl viologen (anaerobic conditions); D-glucose 6-phosphate + oxidized 1,1'-carbamoyl methyl viologen <=> ? + reduced 1,1'-carbamoyl methyl viologen (anaerobic conditions); D-lactate + oxidized 1,1'-carbamoyl methyl viologen <=> pyruvate + reduced 1,1'-carbamoyl methyl viologen (anaerobic conditions); N-acetylneuraminate + oxidized 1,1'-carbamoyl methyl viologen <=> ? + reduced 1,1'-carbamoyl methyl viologen (anaerobic conditions); phenylpyruvate + reduced 1,1'-carbamoyl methyl viologen <=> phenyllactate + oxidized 1,1'-carbamoyl methyl viologen (anaerobic conditions); phenylpyruvate + reduced benzyl viologen <=> phenyllactate + oxidized benzyl viologen (anaerobic conditions)
Cofactors: molybdenum cofactor (mononucleotide, 1 enzyme molecule contains 1 molybdenum atom); enzyme contains iron sulfur clusters, with four iron and 4 sulfur atoms per enzyme molecule, enzyme belongs to the group of molybdoenzymes which possess no further prosthetic group than the iron sulfur clusters
Inhibitors (-): CN-; O2 (oxygen-sensitive)
Specific activity: 1800 µmol/min/mg (purified holoenzyme)
Localisation: membrane (bound)
Source tissue: anaerobic growth conditions
Subunits: subunit structure; octamer (8 * 80000, SDS-PAGE)
Molecular weight: 80000 Da (8 * 80000, SDS-PAGE); 600000 Da (gel filtration)
pH optimum: 8.5 (assay at)
Temperature optimum: 25 °C (dehydrogenase assay at); 37 °C (reductase assay at)
pI: 4.9 (isoelectric focusing)
Purification: anaerobic conditions
Names used: HVOR

Hekmat, D.; Danninger, J.; Simon, H.; Vortmeyer, D. Production of pyruvate from (R)-lactate in an enzyme-membrane reactor with coupled electrochemical regeneration of the artificial mediator anthraquinone-2,6-disulfonate (1999), Enzyme Microb. Technol., 24, 471-479.
Organisms: Proteus vulgaris
Substrates and products: (R)-lactate + oxidized anthraquinone-2,6-disulfonate -> pyruvate + reduced anthraquinone-2,6-disulfonate
Application: biotechnology (preparative scale production of pyruvate from (R)-lactate in an enzyme-membrane reactor with coupled electrochemical regeneration of the artificial mediator anthraquinone-2,6-disulfonate, process modeling and calculation); synthesis (production of pyruvate from (R)-lactate in an enzyme-membrane reactor with coupled electrochemical regeneration of the artificial mediator anthraquinone-2,6-disulfonate)
Names used: (2R)-hydroxycarboxlate-viologen-oxidoreductase

Neumann, S.; Simon, H. On a non-pyridine nucleotide-dependent 2-oxoacid reductase of broad specificity from two Proteus species (1985), FEBS Lett., 167, 29-32.
Organisms: Proteus mirabilis, Proteus sp., Proteus vulgaris
Substrates and products: (R,S)-2-oxo-3-methylpentanoate + reduced benzyl viologen -> 2-hydroxy-3-methylpentanoate + oxidized benzyl viologen [Proteus vulgaris]; (R,S)-2-oxo-3-methylpentanoate + reduced methyl viologen -> 2-hydroxy-3-methylpentanoate + oxidized methyl viologen [Proteus vulgaris]; (S)-2-oxo-3-methylpentanoate + reduced benzyl viologen -> 2-hydroxy-3-methylpentanoate + oxidized benzyl viologen [Proteus mirabilis, Proteus vulgaris]; (S)-2-oxo-3-methylpentanoate + reduced methyl viologen -> 2-hydroxy-3-methylpentanoate + oxidized methyl viologen [Proteus mirabilis, Proteus vulgaris]; 2-oxo-3,3-dimethyl-4-hydroxybutanoate + reduced benzyl viologen -> 3,3-dimethyl-2,4-dihydroxybutanoate + oxidized benzyl viologen [Proteus mirabilis, Proteus vulgaris]; 2-oxo-3,3-dimethyl-4-hydroxybutanoate + reduced methyl viologen -> 3,3-dimethyl-2,4-dihydroxybutanoate + oxidized methyl viologen [Proteus mirabilis, Proteus vulgaris]; 2-oxo-4-(hydroxy-methyl-phosphinyl)-butanoate + reduced benzyl viologen -> 2-hydroxy-4-(hydroxymethylphosphinyl)-butanoate + oxidized benzyl viologen [Proteus mirabilis]; 2-oxo-4-(hydroxy-methyl-phosphinyl)-butanoate + reduced methyl viologen -> 2-hydroxy-4-(hydroxymethylphosphinyl)-butanoate + oxidized methyl viologen [Proteus mirabilis]; 2-oxo-4-methylpentanoate + reduced benzyl viologen -> 2-hydroxy-4-methylpentanoate + oxidized benzyl viologen [Proteus mirabilis]; 2-oxo-4-methylpentanoate + reduced methyl viologen -> 2-hydroxy-4-methylpentanoate + oxidized methyl viologen [Proteus mirabilis]; 2-oxoadipate + reduced benzyl viologen -> 2-hydroxyadipate + oxidized benzyl viologen [Proteus mirabilis]; 2-oxoadipate + reduced methyl viologen -> 2-hydroxyadipate + oxidized methyl viologen [Proteus mirabilis]; 2-oxoglutarate + reduced benzyl viologen -> 2-hydroxyglutarate + oxidized benzyl viologen [Proteus mirabilis, Proteus vulgaris]; 2-oxoglutarate + reduced methyl viologen -> 2-hydroxyglutarate + oxidized methyl viologen [Proteus mirabilis, Proteus vulgaris]; 2-oxononanoate + reduced benzyl viologen -> 2-hydroxynonanoate + oxidized benzyl viologen [Proteus mirabilis]; 2-oxononanoate + reduced methyl viologen -> 2-hydroxynonanoate + oxidized methyl viologen [Proteus mirabilis]; 3-fluoropyruvate + reduced benzyl viologen -> 3-fluoro-2-hydroxypropionate + oxidized benzyl viologen [Proteus mirabilis, Proteus vulgaris]; 3-fluoropyruvate + reduced methyl viologen -> 3-fluoro-2-hydroxypropionate + oxidized methyl viologen [Proteus mirabilis, Proteus vulgaris]; 5-benzyloxyindolylpyruvate + reduced benzyl viologen -> 3-(5-benzyloxyindolyl)-2-hydroxypropionate + oxidized benzyl viologen [Proteus mirabilis]; 5-benzyloxyindolylpyruvate + reduced methyl viologen -> 3-(5-benzyloxyindolyl)-2-hydroxypropionate + oxidized methyl viologen [Proteus mirabilis]; a (2R)-hydroxy-carboxylate + acceptor -> a 2-oxo-carboxylate + reduced acceptor [Proteus sp.]; indolylpyruvate + reduced benzyl viologen -> 2-hydroxy-3-indolylpropionate + oxidized benzyl viologen [Proteus mirabilis, Proteus vulgaris]; indolylpyruvate + reduced methyl viologen -> 2-hydroxy-3-indolylpropionate + oxidized methyl viologen [Proteus mirabilis, Proteus vulgaris]; broad substrate specificity, stereochemic specificity, no activity with 3-oxoglutarate and hydroxyacetone [Proteus mirabilis, Proteus vulgaris]; phenylglyoxylate + reduced benzyl viologen -> (R)-mandelic acid [Proteus mirabilis, Proteus vulgaris]; phenylglyoxylate + reduced methyl viologen -> (R)-mandelic acid [Proteus mirabilis, Proteus vulgaris]; phenylpyruvate + reduced benzyl viologen -> 2-hydroxy-3-phenylpropionate + oxidized benzyl viologen [Proteus mirabilis, Proteus vulgaris]; phenylpyruvate + reduced methyl viologen -> 2-hydroxy-3-phenylpropionate + oxidized methyl viologen [Proteus mirabilis, Proteus vulgaris]; pyruvate + reduced benzyl viologen -> lactate + oxidized benzyl viologen [Proteus mirabilis, Proteus vulgaris]; pyruvate + reduced methyl viologen -> lactate + oxidized methyl viologen [Proteus mirabilis, Proteus vulgaris]
Cofactors: non-pyridine nucleotide-dependent [Proteus mirabilis, Proteus vulgaris]
Metals and ions: Molybdenum (dependent on) [Proteus mirabilis]
Inhibitors (-): CN- (30% inhibition at 10 mM) [Proteus mirabilis, Proteus vulgaris]; no inhibition by CO [Proteus mirabilis, Proteus vulgaris]
Specific activity: 600 µmol/min/mg (purified enzyme) [Proteus mirabilis]
Localisation: membrane (bound) [Proteus mirabilis, Proteus vulgaris]
Source tissue: aerobic growth conditions [Proteus mirabilis]; anaerobic growth conditions [Proteus vulgaris]
Temperature optimum: 37 °C (assay at) [Proteus mirabilis]
Thermal stability: 22 °C (room temperature, 30 h, stable) [Proteus mirabilis, Proteus vulgaris]
Purification: 167fold [Proteus mirabilis]
Application: synthesis (enzyme can be used as a stereospecific biocatalyst for production of a wide range of 2-hydroxy-carboxylate compounds at preparative scale, with cofactor methyl or benzyl viologen being more stable than NAD(P)H) [Proteus mirabilis, Proteus vulgaris]

Schinschel, C.; Simon, H. Proteus mirabilis dehydrogenates aldonates and aldarates with an (R)-configured alpha-carbon atom to the corresponding 2-oxocarboxylates (1994), Bioorg. Med. Chem., 2, 483-491.
Organisms: Proteus mirabilis
Reaction and mechanism: a (2R)-hydroxy-carboxylate + acceptor = a 2-oxo-carboxylate + reduced acceptor (aldonates and aldarates with an (R)-configured alpha-carbon atom are converted to the corresponding 2-oxocarboxylates)
Substrates and products: 6-phospho-D-gluconate + oxidized anthraquinone-2,6-disulfonate <=> 6-phospho-D-arabino-hex-2-ulosonate + reduced anthraquinone-2,6-disulfonate; 6-phospho-D-gluconate + oxidized benzyl viologen <=> 6-phospho-D-arabino-hex-2-ulosonate + reduced benzyl viologen; 6-phospho-D-gluconate + oxidized carboxamido-methyl viologen <=> 6-phospho-D-arabino-hex-2-ulosonate + reduced carboxamido-methyl viologen; D-galactonate + oxidized anthraquinone-2,6-disulfonate <=> D-lyxo-hex-2-ulosonate + reduced anthraquinone-2,6-disulfonate; D-galactonate + oxidized benzyl viologen <=> D-lyxo-hex-2-ulosonate + reduced benzyl viologen; D-galactonate + oxidized carboxamido-methyl viologen <=> D-lyxo-hex-2-ulosonate + reduced carboxamido-methyl viologen; D-glucarate + oxidized anthraquinone-2,6-disulfonate <=> 2-oxo-D-glucarate + reduced anthraquinone-2,6-disulfonate; D-glucarate + oxidized benzyl viologen <=> 2-oxo-D-glucarate + reduced benzyl viologen; D-glucarate + oxidized carboxamido-methyl viologen <=> 2-oxo-D-glucarate + reduced carboxamido-methyl viologen; D-gluconate + oxidized anthraquinone-2,6-disulfonate <=> D-arabino-hex-2-ulosonate + reduced anthraquinone-2,6-disulfonate; D-gluconate + oxidized benzyl viologen <=> D-arabino-hex-2-ulosonate + reduced benzyl viologen; D-gluconate + oxidized carboxamido-methyl viologen <=> D-arabino-hex-2-ulosonate + reduced carboxamido-methyl viologen; D-gulonate + oxidized anthraquinone-2,6-disulfonate <=> D-arabino-hex-2-ulosonate + reduced anthraquinone-2,6-disulfonate; D-gulonate + oxidized benzyl viologen <=> D-arabino-hex-2-ulosonate + reduced benzyl viologen; D-gulonate + oxidized carboxamido-methyl viologen <=> D-arabino-hex-2-ulosonate + reduced carboxamido-methyl viologen; D-lactate + oxidized anthraquinone-2,6-disulfonate <=> pyruvate + reduced anthraquinone-2,6-disulfonate; D-lactate + oxidized benzyl viologen <=> pyruvate + reduced benzyl viologen; D-lactate + oxidized carboxamido-methyl viologen <=> pyruvate + reduced carboxamido-methyl viologen; D-ribonate + oxidized anthraquinone-2,6-disulfonate <=> D-erythro-pent-2-ulosonate + reduced anthraquinone-2,6-disulfonate; D-ribonate + oxidized benzyl viologen <=> D-erythro-pent-2-ulosonate + reduced benzyl viologen; D-ribonate + oxidized carboxamido-methyl viologen <=> D-erythro-pent-2-ulosonate + reduced carboxamido-methyl viologen; D-xylonate + oxidized anthraquinone-2,6-disulfonate <=> D-threo-pent-2-ulosonate + reduced anthraquinone-2,6-disulfonate; D-xylonate + oxidized benzyl viologen <=> D-threo-pent-2-ulosonate + reduced benzyl viologen; D-xylonate + oxidized carboxamido-methyl viologen <=> D-threo-pent-2-ulosonate + reduced carboxamido-methyl viologen; dimethylsulfoxide + oxidized antraquinone-2,6-disulfonate <=> dimethylsulfide + reduced antraquinone-2,6-disulfonate; galactarate + oxidized anthraquinone-2,6-disulfonate <=> 2-oxogalactarate + reduced anthraquinone-2,6-disulfonate; galactarate + oxidized benzyl viologen <=> 2-oxogalactarate + reduced benzyl viologen; galactarate + oxidized carboxamido-methyl viologen <=> 2-oxogalactarate + reduced carboxamido-methyl viologen; L-arabinonate + oxidized anthraquinone-2,6-disulfonate <=> L-erythro-pent-2-ulosonate + reduced anthraquinone-2,6-disulfonate; L-arabinonate + oxidized benzyl viologen <=> L-erythro-pent-2-ulosonate + reduced benzyl viologen; L-arabinonate + oxidized carboxamido-methyl viologen <=> L-erythro-pent-2-ulosonate + reduced carboxamido-methyl viologen; L-arabinuronate + oxidized anthraquinone-2,6-disulfonate <=> ? + reduced anthraquinone-2,6-disulfonate; L-arabinuronate + oxidized benzyl viologen <=> ? + reduced benzyl viologen; L-arabinuronate + oxidized carboxamido-methyl viologen <=> ? + reduced carboxamido-methyl viologen; L-mannonate + oxidized anthraquinone-2,6-disulfonate <=> L-arabino-hex-2-ulosonate + reduced anthraquinone-2,6-disulfonate; L-mannonate + oxidized benzyl viologen <=> L-arabino-hex-2-ulosonate + reduced benzyl viologen; L-mannonate + oxidized carboxamido-methyl viologen <=> L-arabino-hex-2-ulosonate + reduced carboxamido-methyl viologen
Substrates and products: lactobionate + oxidized anthraquinone-2,6-disulfonate <=> 4-O-(beta-D-galactopyranosido)-D-arabino-hex-2-ulosonate + reduced anthraquinone-2,6-disulfonate; lactobionate + oxidized benzyl viologen <=> 4-O-(beta-D-galactopyranosido)-D-arabino-hex-2-ulosonate + reduced benzyl viologen; lactobionate + oxidized carboxamido-methyl viologen <=> 4-O-(beta-D-galactopyranosido)-D-arabino-hex-2-ulosonate + reduced carboxamido-methyl viologen; product determination, stereochemistry and molecule conformations, products appear in pyranose, furanose or lactone form, overview; phenylpyruvate + reduced carbamoylmethyl viologen -> (2R)-phenyllactate + oxidized carbamoylmethyl viologen
KM: 0.025 mM for carboxamido-methyl viologen (pH 8.5, 38°C); 0.042 mM for benzyl viologen (pH 8.5, 38°C); 0.19 mM for oxidized antraquinone-2,6-disulfonate (pH 8.5, 38°C); 0.3 mM for D-ribonate (pH 8.5, 38°C); 0.42 mM for galactarate (pH 8.5, 38°C); 0.48 mM for D-galactonate (pH 8.5, 38°C); 0.64 mM for 6-phospho-D-gluconate (pH 8.5, 38°C); 0.64 mM for D-gulonate (pH 8.5, 38°C); 0.66 mM for Lactobionate (pH 8.5, 38°C); 0.68 mM for D-lactate (pH 8.5, 38°C); 0.92 mM for L-mannonate (pH 8.5, 38°C); 0.98 mM for D-gluconate (pH 8.5, 38°C); 1.27 mM for D-xylonate (pH 8.5, 38°C); 1.46 mM for L-arabinuronate (pH 8.5, 38°C); 1.68 mM for D-glucarate (pH 8.5, 38°C); 2.03 mM for L-arabinoic acid (pH 8.5, 38°C)
pH optimum: 8.5 (assay at)
Temperature optimum: 25 °C (assay at)
Names used: (2R)-hydroxycarboxlate viologen oxidoreductase

Krauss, F.; Guenther, H.; Skopan, H.; Simon, H. Additional experiences with Proteus vulgaris and its hydroxycarboxylate-oxidoreductase for the preparation of (2R)- or (2S)-hydroxycarboxylates (1988), DECHEMA Biotechnol. Conf., 1, 313-318.
Organisms: Proteus vulgaris
Protein: molybdate-inducible
Substrates and products: (2R)-hydroxy-4-methylpentanoate + 2-oxo-butyrate <=> 2-oxo-4-methylpentanoate + (2R)-hydroxybutyrate; 2-hydroxyglutarate + oxidized acceptor <=> 2-oxoglutarate + reduced acceptor; 2-oxo-3,5-dienoates + H2 <=> ?; 2-oxo-3-(3,4-dihydroxyphenyl)-propionate + H2 <=> rosmarinic acid; 2-oxo-3-enoates + H2 <=> ?; lactate + oxidized acceptor <=> pyruvate + reduced acceptor; mandelate + oxidized acceptor <=> oxo(phenyl)acetic acid + reduced acceptor; pantolactone + oxidized acceptor <=> dehydropantolactone + reduced acceptor; phenylpyruvate + H2 <=> (2R)-phenyllactate; phenylpyruvate + reduced benzyl viologen <=> (2R)-phenyllactate + oxidized benzyl viologen; phenylpyruvate + reduced carbamoylmethyl viologen <=> (2R)-phenyllactate + oxidized carbamoylmethyl viologen; phenylpyruvate + reduced cobalt sepulchrate <=> (2R)-phenyllactate + oxidized cobalt sepulchrate; phenylpyruvate + reduced indigocarmine <=> (2R)-phenyllactate + oxidized indigocarmine; phenylpyruvate + reduced kresyl violet <=> (2R)-phenyllactate + oxidized kresyl violet; phenylpyruvate + reduced meldolablue <=> (2R)-phenyllactate + oxidized meldolablue; phenylpyruvate + reduced methylene blue <=> (2R)-phenyllactate + oxidized methylene blue; phenylpyruvate + reduced phenosafranine <=> (2R)-phenyllactate + oxidized phenosafranine; phenylpyruvate + reduced safranine TH <=> (2R)-phenyllactate + oxidized safranine TH
Metals and ions: Iron-sulfur cluster; molybdate (strong induction); Molybdenum (4-12 atoms per enzyme molecule)
Inhibitors (-): tungstate (complete inhibition in vivo)
Specific activity: 810 µmol/min/mg (crude cell extract)
Molecular weight: 750000 Da
pH optimum: 7 (assay at)
Temperature optimum: 35 °C (assay at)
Storage: -16°C, N2-atmosphere, wet packed cells, 450 days, more than 90% remaining activity; room temperature, freeze dried cells, 200 days, more than 80% remaining activity
Purification: 60fold
Names used: HVOR; hydroxycarboxlate-oxidoreductase

Andersson, M.; Holmberg, H.; Adlercreutz, P. Microbial production of D-(S)-chlorolactic acid by Proteus vulgaris cells (1998), Enzyme Microb. Technol., 22, 170-178.
Organisms: Proteus vulgaris
Substrates and products: chloropyruvic acid + reduced 1,1'-carbamoyl methyl viologen -> D-(S)-chlorolactate + oxidized 1,1'-carbamoyl methyl viologen (stereospecific reaction)
Activators (+): highest activity in potassium phosphate buffer compared to Tris-buffer, MOPS, Pipes or diphosphate buffer
Specific activity: production rates of D-(S)-chloroacetic acid by enzymatic and chemical or eletrochemical methods
pH optimum: 7 (assay at)
Temperature optimum: 30 °C (assay at)
Storage: 30°C, 170 h, completely stable
Application: synthesis (large scale microbial production of D-(S)-chloroacetic acid)
Names used: HVOR; hydroxy carboxylate viologen oxidoreductase

Simon, H. Properties and mechanistic aspects of newly found redox enzymes from anaerobes suitable for bioconversions on preparatory scale (1993), Indian J. Chem. B, 32, 170-175.
Organisms: Proteus vulgaris
Reaction and mechanism: a (2R)-hydroxy-carboxylate + acceptor = a 2-oxo-carboxylate + reduced acceptor (mechanism)
Substrates and products: (2S,3R,4S)-2-hydroxy-3-halogenbutyrolactones + reduced benzyl viologen <=> ? (highly stereospecific reaction); (2S,3R,4S)-2-hydroxy-3-halogenbutyrolactones + reduced methyl viologen <=> ? (highly stereospecific reaction); 2-oxo-carboxylate + reduced benzyl viologen <=> (2R)-hydroxy-carboxylate + oxidized benzyl viologen (stereospecific, very wide substrate specificity, reduces 2-oxo-carboxylates with diverse types of residues at position 3, such as unbranched and branched alkyl, hydroxy, one or two conjugated carbon carbon double bonds, additional CO, and -OOC(CH2)n, overview); 2-oxo-carboxylate + reduced methyl viologen <=> (2R)-hydroxy-carboxylate + oxidized methyl viologen (stereospecific, very wide substrate specificity, reduces 2-oxo-carboxylates with diverse types of residues at position 3, such as unbranched and branched alkyl, hydroxy, one or two conjugated carbon carbon double bonds, additional CO, and -OOC(CH2)n, overview); 2-oxo acids with diverse substituents, e.g. carboxy, methyl, ethyl, halogen, methoxy, thiomethyl, NHCHO, unbranched and branched alkyl, OH-containing residues in 3-position, double bonds containing residues, substituents with additional CO groups, -OOC(CH2)n with n being at least 3, overview
Cofactors: molybdenum cofactor (i.e. MoCo); neither NADH nor NADPH are cosubstrates for the enzyme, no flavin or heme cofactors
Metals and ions: Molybdenum (required)
Specific activity: 1000 µmol/min/mg (purified enzyme)
Localisation: membrane (bound)
Subunits: oligomer (x * 80000 + x * 64000, alpha,beta-structure)
Molecular weight: 64000 Da (x * 80000 + x * 64000, alpha,beta-structure); 80000 Da (x * 80000 + x * 64000, alpha,beta-structure); 600000 Da (above)
pH optimum: 8.5
Storage: -15°C, loss of 10% activity within 1-2 years; room temperature, freeze dried cells, loss of 10% of activity within 1-2 years
Application: synthesis (enzyme can be used as a stereospecific biocatalyst for production of a wide range of compounds, e.g. 3-enoic-, 3,5-dienoic-, and 4-oxo-3R,S-hydroxyacids)
Names used: (2R)-hydroxycarboxlate-viologen-oxidoreductase; 2-oxoacid reductase; D-2-hydroxy acid dehydrogenase; dehydrogenase, D-2-hydroxy acid; HVOR; hydroxycarboxlate-viologen-oxidoreductase